L-arginine biosynthesis in Klebsiella pneumoniae subsp. pneumoniae (strain ATCC 700721 / MGH 78578)

Class: Amino-acid biosynthesis

Regulator: Arginine repressor, gene argR (KPN78578_36140), UniProt A6TEQ4
  Location: Cytoplasm
  Function: Regulates arginine biosynthesis genes.

Sub-pathway: L-arginine from L-ornithine and carbamoyl phosphate
Step 2 of 3: Argininosuccinate synthase, gene argG (KPN78578_35500), UniProt A6TEJ0, EC 6.3.4.5
  L-citrulline + L-aspartate + ATP = 2-(N(omega)-L-arginino)succinate + AMP + diphosphate + H(+) [RHEA:10932]
  Location: Cytoplasm
  Evidence for the pathway: by sequence model
Step 3 of 3: Argininosuccinate lyase, gene argH (KPN78578_42040), UniProt A6TGE4, EC 4.3.2.1
  2-(N(omega)-L-arginino)succinate = fumarate + L-arginine [RHEA:24020]
  Location: Cytoplasm
  Evidence for the pathway: by sequence model

Sub-pathway: N(2)-acetyl-L-ornithine from L-glutamate
Step 2 of 4: Acetylglutamate kinase, gene argB (KPN78578_42030), UniProt A6TGE3, EC 2.7.2.8
  N-acetyl-L-glutamate + ATP = N-acetyl-L-glutamyl 5-phosphate + ADP [RHEA:14629]
  Location: Cytoplasm
  Function: Catalyzes the ATP-dependent phosphorylation of N-acetyl-L-glutamate.
  Evidence for the pathway: by sequence model
